ACIN1: innate immunity interactions
Curated in InnateDB. Organism: Homo sapiens.

- BMI1 physically associates with ACIN1 (physical association). coimmunoprecipitation, epithelial cell, prostate gland, PMID 24457600
- GRK5 physically associates with ACIN1 (physical association). pull down, epithelial cell, breast adenocarcinoma cell line, PMID 22952844